Automatic matches of the figure's words to Homo sapiens gene names (unchecked): SRM, SMS, SMOX, PAOX, SLC3A2

Caption: The polyamine metabolic pathway and transport way. Polyamine biosynthesis involves the conversion of ornithine to putrescine by ornithine decarboxylase (ODC), followed by the formation of spermidine via spermidine synthase (SRM) and decarboxylated s-adenosylmethionine (dcSAM, formed by AMD1). The aminopropyl fragment required for putrescine to produce spermidine was provided by dcSAM. In a similar manner, spermine is produced from the conversion of spermidine by spermine synthase (SMS) and AMD1. The polyamine catabolism process occurs through the action of amine oxidase, mainly polyamine oxidase (PAOX) and spermine oxidase (SMOX). PAOX and SMOX can generate a large amount of reactive oxygen species (ROS) during the process of decomposing polyamines, causing oxidative damage. Currently, three models of polyamine transport systems have been proposed. Although the molecules involved in the polyamine transport system have not been fully recognized, it is known that the polyamine transport system is energy dependent and substrate selective. ODC antienzymes (AZs) and antizyme inhibitors (AZINs) also play important roles in polyamine transport. ODC monomers have a higher affinity for AZs. When the intracellular polyamine concentration is high, AZs binds to ODC monomers, preventing ODC activity and promoting the binding of ODC monomers to the 26S proteasome for degradation in a ubiquitin (Ub)-independent manner (only AZ1 induces ODC degradation). However, the binding of AZs to ODC can be blocked by AZINs.
Paper: The role of polyamine metabolism in remodeling immune responses and blocking therapy within the tumor immune microenvironment. Jiachun Lian, et al. Front Immunol. 2022;13:912279. PMC9479087, F2
Pathway figure: Polyamine metabolism in remodeling immune responses and blocking therapy within the tumor immune microenvironment
